Caption: (A) PARP mechanism of action: PARP enzymes are key components in base excision repair, a DDR pathway which deals with SSB. In case of SSB DNA damage, PARP enzymes attach to the damaged DNA and allow NAD+ to bind to its active site. ADP-ribose moieties from NAD+ are transferred to target proteins (PARylation), which recruit single-strand DNA repair effectors. After the DNA damage has been repaired, PARP autoPARylates, returning to a catalytic state of inactivation. (B) PARP inhibitor mechanism of action: the synthetic lethality—PARPib are a class of molecules which prevent SSB repair. If SSB damage cannot be repaired, the immediate consequence is DSB formation. In cells with a proficient HRR pathway, HRR effectors (among which BRCA1 and BRCA2 play a crucial role) repair DSB, allowing cell survival. In tumor cells with HRR deficiency treated with PARPib, concomitant inhibition of base excision repair and HRR lack of function cause a progressive accumulation of DNA alterations which ultimately leads to cell apoptosis. DDR, damaged DNA repair; DSB, double-strand breaks; HRR, homologous recombination repair; PARPib, PARP inhibitors; SSB, single-strand breaks.
Paper: Emerging Role of PARP Inhibitors in Metastatic Triple Negative Breast Cancer. Current Scenario and Future Perspectives. Giacomo Barchiesi, et al. Front Oncol. 2021;11:769280. PMC8655309, F1
Pathway figure: Emerging Role of PARP Inhibitors in Metastatic Triple Negative Breast Cancer. Current Scenario and Future Perspectives
